Organism: Neisseria gonorrhoeae (strain ATCC 700825 / FA 1090)

Sub-pathway: 7,8-dihydroneopterin triphosphate from GTP
Step 1 of 1: GTP cyclohydrolase FolE2, gene folE2 (NGO_0387), UniProt Q5F9K6, EC 3.5.4.16
  GTP + H2O = 7,8-dihydroneopterin 3'-triphosphate + formate + H(+) [RHEA:17473] PMID:17032654

Pathway: 7,8-dihydroneopterin triphosphate biosynthesis (cofactor biosynthesis) in Neisseria gonorrhoeae (strain ATCC 700825 / FA 1090).
